Candidate Homo sapiens genes, from OCR of the figure and alias matching: NMB, PMCH, NPY, NMU, POMC, GHRH, CGA
Candidate Mus musculus genes, from OCR of the figure and alias matching: Nmb, Pmch, Npy, Nmu, Pomc, Ghrh, Cga

Caption: Neuropeptide signalling pathway (GO:0007218) enriched by genes that showed higher expression level in the hypothalamus of 3-week-old than 6-week-old cockerels. All presented genes were upregulated in 3-week-old chickens.
Paper: Transcriptomic Changes in Broiler Chicken Hypothalamus during Growth and Development. Katarzyna Piórkowska, et al. Int J Genomics. 2018;2018:6049469. PMC6204183, F3
Pathway figure: Neuropeptide signalling pathway (GO:0007218) enriched by genes that showed higher expression level in the hypothalamus of 3-week-old than 6-week-old cockerels
